One subsystem of Nogales2020 - Genome-scale metabolic network of Pseudomonas putida (iJN1462) (BioModels BIOMD0000001093), a genome-scale metabolic model of Pseudomonas putida: 2 reactions and 3 genes.
The model assigns no subsystems; reactions are grouped by the KEGG pathway of their KEGG reaction, so a group may be only a fragment of its pathway.

- NAD+ + Prephenate => 3-(4-Hydroxyphenyl)pyruvate + CO2 + NADH in the cytosol. Prephenate dehydrogenase (EC 1.3.1.12), encoded by PP_1770.
- 2-Oxoglutarate + L-Tyrosine <=> 3-(4-Hydroxyphenyl)pyruvate + L-Glutamate in the cytosol. Tyrosine transaminase (EC 2.6.1.57, 2.6.1.5, 2.6.1.9, 2.6.1.1), encoded by tyrB [PP_1972] or amaC [PP_3590].

Genes: PP_1770, tyrB, amaC

Subsystem: Novobiocin biosynthesis